3,8'-Biflaviolin (cpd17997) in ModelSEED biochemistry

formula C20H8O10, charge -2; SMILES O=C1C(=O)[C-](c2c(O)cc(O)c3c2C(=O)C([O-])=CC3=O)C(=O)c2c(O)cc(O)cc21; InChIKey JWMBVGBMJKYTAV-UHFFFAOYSA-M

Synonyms: 2,3',4,6',7,8'-hexahydroxy-1,2'-binaphthalene-1',4',5,8-tetraone

KEGG C18014; MetaCyc CPD-10681

Formed in:
- NADPH + O2 + H+ + 2 Flaviolin => 2 H2O + NADP + 3,8'-Biflaviolin (rxn14083, EC 1.14.21.7)
- O2 + 2 H+ + 2 Flaviolin + 2 Reduced-ferredoxins <=> 2 H2O + 3,8'-Biflaviolin + 2 Oxidized-ferredoxins (rxn45671)